6,8a-Seco-6,8a-deoxy-5-oxoavermectin ''2a'' aglycone + NADPH + Oxygen <=> 5-Oxoavermectin ''2a'' aglycone + NADP+ + H2O
KEGG reaction R06465

[Equation]
6,8a-Seco-6,8a-deoxy-5-oxoavermectin ''2a'' aglycone + NADPH + Oxygen <=> 5-Oxoavermectin ''2a'' aglycone + NADP+ + H2O

[Compounds]
  H2O (C00001, H2O)
  NADPH (C00005, C21H30N7O17P3)
  NADP+ (C00006, C21H29N7O17P3)
  Oxygen (C00007, O2)
  6,8a-Seco-6,8a-deoxy-5-oxoavermectin ''2a'' aglycone (C11969, C34H50O8)
  5-Oxoavermectin ''2a'' aglycone (C11970, C34H48O9)

[Substrate-product pairs]
  NADPH / NADP+ (RC00001)
  6,8a-Seco-6,8a-deoxy-5-oxoavermectin ''2a'' aglycone / 5-Oxoavermectin ''2a'' aglycone (RC01527)

[Pathways]
  Biosynthesis of 12-, 14- and 16-membered macrolides (map00522)

[Enzymes]
  (EC 1.14.-.-)

[Orthologs]
  cytochrome P450 hydroxylase (aveE, CYP171A, K14372)

[Comment]
  cytochrome P450 hydroxylase,AveE
